Organism: Mus musculus

Receptors in cell-cell communication lists:
- Efnb1 (Ephrin-B1): listed by Baccin 2020, ConnectomeDB2025, OmniPath ligrecextra; most lists have ligand and receptor the other way round; membrane ligand; curators' verdict: not expressed; PMID 22568954, 9330863
- Efnb2 (Ephrin-B2): listed by Baccin 2020, ConnectomeDB2025, OmniPath ligrecextra; most lists have ligand and receptor the other way round; membrane ligand; curators' verdict: not expressed; PMID 22568954, 38426726
- Efnb3 (Ephrin-B3): listed by Baccin 2020, ConnectomeDB2025, OmniPath ligrecextra; most lists have ligand and receptor the other way round; inferred from the human pair; membrane ligand; curators' verdict: not expressed; PMID 22568954, 38426726, 9484836
- Efna4 (Ephrin-A4): listed by ConnectomeDB2025; PMID 22568954

Ligand: Ephb3
Protein name: Ephrin type-B receptor 3